# Plcg1, phospholipase C, gamma 1 (Mus musculus)

Lipid-related gene in the LIPID MAPS Proteome Database (LMP000865). Gene ID 18803. UniProt Q62077.

Synonyms: AI894140; Cded; Plc-1; Plc-gamma1; Plcg-1
Alternate names: 1-phosphatidylinositol 4,5-bisphosphate phosphodiesterase gamma-1; PLC-gamma-1; phospholipase C-gamma-1; phosphoinositide phospholipase C-gamma-1; cell differentiation and embryonic development; 1-phosphatidylinositol-4,5-bisphosphate phosphodiesterase gamma 1; 1-phosphatidylinositol-4,5-bisphosphate phosphodiesterase gamma-1
Map Location: 2 H2 2 80.97 cM
EC Number: 3.1.4.11
Catalytic Activity: 1-phosphatidyl-1D-myo-inositol 4,5- bisphosphate + H(2)O = 1D-myo-inositol 1,4,5-trisphosphate + diacylglycerol.
Cofactor: Name=Ca(2+); Xref=ChEBI:CHEBI:29108;
Enzyme Regulation: Activated by phosphorylation on tyrosine residues.
Function: Mediates the production of the second messenger molecules diacylglycerol (DAG) and inositol 1,4,5-trisphosphate (IP3). Plays an important role in the regulation of intracellular signaling cascades. Becomes activated in response to ligand- mediated activation of receptor-type tyrosine kinases, such as PDGFRA, PDGFRB, FGFR1, FGFR2, FGFR3 and FGFR4. Plays a role in actin reorganization and cell migration. {ECO:0000269 PubMed:15308098}.
Ptm: Tyrosine phosphorylated in response to signaling via activated FLT3, KIT and PDGFRA (By similarity). Tyrosine phosphorylated by activated FGFR1, FGFR2, FGFR3 and FGFR4. Tyrosine phosphorylated by activated FLT1 and KDR. Tyrosine phosphorylated by activated PDGFRB. The receptor-mediated activation of PLCG1 involves its phosphorylation by tyrosine kinases in response to ligation of a variety of growth factor receptors and immune system receptors. For instance, SYK phosphorylates and activates PLCG1 in response to ligation of the B-cell receptor. Phosphorylated by ITK and TXK on Tyr-783 upon TCR activation in T-cells. May be dephosphorylated by PTPRJ (By similarity). {ECO:0000250}.
Ptm: Ubiquitinated by CBLB in activated T-cells. {ECO:0000269 PubMed:15308098}.
Similarity: Contains 1 C2 domain. {ECO:0000255 PROSITE- ProRule:PRU00041}.
Similarity: Contains 1 EF-hand domain. {ECO:0000255 PROSITE- ProRule:PRU00448}.
Similarity: Contains 1 PI-PLC X-box domain. {ECO:0000255 PROSITE- ProRule:PRU00270}.
Similarity: Contains 1 PI-PLC Y-box domain. {ECO:0000255 PROSITE- ProRule:PRU00271}.
Similarity: Contains 1 SH3 domain. {ECO:0000255 PROSITE- ProRule:PRU00192}.
Similarity: Contains 2 PH domains. {ECO:0000255 PROSITE- ProRule:PRU00145}.
Similarity: Contains 2 SH2 domains. {ECO:0000255 PROSITE- ProRule:PRU00191}.
Subcellular Location: Cell projection, lamellipodium {ECO:0000250}. Cell projection, ruffle {ECO:0000250}. Note=Rapidly redistributed to ruffles and lamellipodia structures in response to epidermal growth factor (EGF) treatment. {ECO:0000250}.
Subunit: Interacts (via SH2 domain) with FGFR1, FGFR2, FGFR3 and FGFR4 (phosphorylated). Interacts with RALGPS1. Interacts (via SH2 domains) with VIL1 (phosphorylated at C-terminus tyrosine phosphorylation sites). Interacts (via SH2 domain) with RET (By similarity). Interacts with AGAP2 via its SH3 domain. Interacts with LAT (phosphorylated) upon TCR activation. Interacts (via SH3 domain) with the Pro-rich domain of TNK1. Associates with BLNK, VAV1, GRB2 and NCK1 in a B-cell antigen receptor-dependent fashion. Interacts with CBLB in activated T-cells; which inhibits phosphorylation. Interacts with SHB. Interacts (via SH3 domain) with the Arg/Gly-rich-flanked Pro-rich domains of KHDRBS1/SAM68. This interaction is selectively regulated by arginine methylation of KHDRBS1/SAM68. Interacts with INPP5D/SHIP1, THEMIS and CLNK. Interacts with FLT4 and KIT. Interacts with AXL (By similarity). Interacts with SYK; activates PLCG1 (By similarity). Interacts with FLT1 (tyrosine-phosphorylated). Interacts (via SH2 domain) with PDGFRA and PDGFRB (tyrosine phosphorylated). Interacts with PIP5K1C. Interacts with NTRK1 and NTRK2 (phosphorylated upon ligand-binding). Interacts with TESPA1 (By similarity). Interacts with GRB2, LAT and THEMIS upon TCR activation in thymocytes; the association is weaker in the absence of TESPA1. {ECO:0000250, ECO:0000269 PubMed:10646608, ECO:0000269 PubMed:10748127, ECO:0000269 PubMed:11463797, ECO:0000269 PubMed:12367511, ECO:0000269 PubMed:15629145, ECO:0000269 PubMed:16000869, ECO:0000269 PubMed:1646396, ECO:0000269 PubMed:1714377, ECO:0000269 PubMed:17620338, ECO:0000269 PubMed:17635937, ECO:0000269 PubMed:19597499, ECO:0000269 PubMed:22561606, ECO:0000269 PubMed:8943348, ECO:0000269 PubMed:9299537}.
KEGG pathways: Inflammatory mediator regulation of TRP channels; Rap1 signaling pathway; Ras signaling pathway; Thyroid hormone signaling pathway
GO function: calcium ion binding (IEA); glutamate receptor binding (IPI); phosphatidylinositol phospholipase C activity (IEA); receptor tyrosine kinase binding (IPI); signal transducer activity (IEA)
GO process: calcium-mediated signaling (IEA); cell migration (IEA); cellular response to epidermal growth factor stimulus (ISS); epidermal growth factor receptor signaling pathway (IEA); in utero embryonic development (IMP); phospholipid catabolic process (IEA); positive regulation of angiogenesis (IEA); positive regulation of blood vessel endothelial cell migration (IEA); positive regulation of epithelial cell migration (ISS); positive regulation of release of sequestered calcium ion into cytosol (IEA); T cell receptor signaling pathway (IDA)
GO component: cell-cell junction (IDA); COP9 signalosome (IEA); cytoplasm (ISO); cytosol (TAS); lamellipodium (ISS); plasma membrane (IEA); ruffle (ISS)
Domains: 1-phosphatidylinositol 4,5-bisphosphate phosphodiesterase gamma-1; C2 domain; EF-Hand 1, calcium-binding site; EF-hand domain; EF-hand domain pair; PLC-like phosphodiesterase, TIM beta/alpha-barrel domain; Phosphatidylinositol-4, 5-bisphosphate phosphodiesterase gamma; Phosphoinositide phospholipase C family; Phospholipase C, phosphatidylinositol-specific , X domain; Phospholipase C, phosphatidylinositol-specific, Y domain; Phospholipase C, phosphoinositol-specific, EF-hand-like; Pleckstrin homology domain; Pleckstrin homology-like domain; SH2 domain; SH3_domain